Reaction: dodecan-1-ol + NADP(+) = dodecanal + H(+) + NADPH
Mass and charge balanced.
Compounds:
- dodecan-1-ol (MNXM11431; chebi:28878), C12H26O, charge 0, SMILES CCCCCCCCCCCCO
- NADP(+) (MNXM5; chebi:58349), C21H25N7O17P3, charge -3, SMILES NC(=O)C1=CC=C[N+]([C@@H]2O[C@H](COP(=O)([O-])OP(=O)([O-])OC[C@H]3O[C@@H](N4C=NC5=C4N=CN=C5N)[C@H](OP(=O)([O-])[O-])[C@@H]3O)[C@@H](O)[C@H]2O)=C1
- dodecanal (MNXM11432; chebi:27836), C12H24O, charge 0, SMILES CCCCCCCCCCCC=O
- H(+) (MNXM1; mnx:PROTON), H, charge 1, SMILES [H+]
- NADPH (MNXM738702; chebi:57783), C21H26N7O17P3, charge -4, SMILES NC(=O)C1=CN([C@@H]2O[C@H](COP(=O)([O-])OP(=O)([O-])OC[C@H]3O[C@@H](N4C=NC5=C4N=CN=C5N)[C@H](OP(=O)([O-])[O-])[C@@H]3O)[C@@H](O)[C@H]2O)C=CC1

The same reaction in each source database:
- Rhea: dodecan-1-ol + NADP(+) = dodecanal + NADPH + H(+)
- SABIO-RK: H+ + NADPH + Dodecanal = NADP+ + 1-Dodecanol
- ModelSEED: NADP + 1-Dodecanol = NADPH + H+ + Dodecanal

Names: alcohol dehydrogenase [NAD(P)+]; ALCOHOL-DEHYDROGENASE-NADP+-RXN.c.metaexp.CPD-7867_CPD-7880_NADP_NADPH; alcohol dehydrogenase [NAD(P)]; alcohol:NAD(P)+ oxidoreductase; aldehyde reductase (NADPH/NADH); retinal reductase; alcohol dehydrogenase (NADP(+)); alcohol dehydrogenase [NAD(P)(+)]
EC numbers: 1.1.1.2 (alcohol dehydrogenase (NADP(+))); 1.1.1.71 (alcohol dehydrogenase [NAD(P)(+)])
Source identifiers: Rhea 59448, SABIO-RK 10032, ModelSEED rxn36099
MetaNetX MNXR129376
